MYCBP2-AS1 (Homo sapiens): relations recorded in Comparative Toxicogenomics Database

MYCBP2-AS1 is affected by Lactic Acid [PMID 30851411]; sodium arsenite [PMID 34032870]; triclosan [PMID 30510588].